Automatic matches of the figure's words to Homo sapiens gene names (unchecked): TRADD, FADD, TRAF2, XIAP, BID

Caption: Schematic representation of the role of ARTS and Smac in induction of apoptosis. A. Intrinsic mitochondrial pathway: Initiation phase: Upon induction of apoptosis, ARTS binds directly to XIAP and brings it into a ternary complex with Bcl-2. This stimulates ubiquitin-proteasome-mediated degradation of Bcl-2 and XIAP resulting in de-repression of pre-apoptosome active caspases. Amplification phase: According to this model, non-lethal amounts of active caspases, cleave Bid (and possibly other pro-apoptotic Bcl-2 family members) and promote mitochondrial outer membrane permeabilization MOMP). During MOMP, Smac/Diablo (Smac) and cytochrome c (Cyto c) are released from the inner membrane space of the mitochondria into the cytosol. This further stimulates the activation of caspases, and contributes to a cascade of caspase activation-amplification loop. Smac binds to XIAP and promote degradation of cIAPs which results in caspase activation. cIAPs also interact with TRAF and help activate the TNFR signaling pathway. B. Extrinsic pathway: Death ligands binding to death receptors cause the activation of caspases and cell death. The extrinsic and intrinsic pathways crosstalk via caspase-induced-cleavage of BID. Truncated Bid (tBID) promotes MOMP and further activation of caspases leading to apoptosis. Figures were generated using biorender.com.
Paper: Targeting XIAP for Promoting Cancer Cell Death—The Story of ARTS and SMAC. Ruqaia Abbas, et al. Cells. 2020 Mar;9(3):663. PMC7140716, Figure 1
Pathway figure: Role of ARTS and Smac in induction of apoptosis
